# Ino eighty subunit 1
KEGG ortholog K11675
Symbol: IES1

Pathways
* ATP-dependent chromatin remodeling (map03082)

Genes in model organisms
* Saccharomyces cerevisiae (budding yeast): IES1
